Can Controlling Endoplasmic Reticulum Dysfunction Treat Allergic Inflammation in Severe Asthma With Fungal Sensitization?
Can Controlling Endoplasmic Reticulum Dysfunction Treat Allergic Inflammation in Severe Asthma With Fungal Sensitization?. Jae Seok Jeong, et al. Allergy Asthma Immunol Res. 2018 Mar;10(2):106-120. PMC5809759, F1

. Fungal exposure leads to the activation of endoplasmic reticulum (ER) stress and unfolded protein response (UPR) in the lung. Inhaled fungi possess a wide array of ligands that activate pattern recognition receptors (PRRs) expressed on structural cells (e.g. airway epithelial cells) and dendritic cells (DCs). Fungi can also produce large amounts of secreted enzymes, such as proteases, which disrupt tight junctions of airway epithelium. Initial recognition of fungi is followed by allergic sensitization and eosinophilic airway inflammation through close interactions between various facets of host immunity (not presented here). During this process, various cell types, including frontline cells (e.g. airway epithelial cells, DCs, and alveolar macrophages) and adaptive T and B cells, produce large amounts of cytokines/chemokines as well as host defensive molecules. Increased protein folding demand in these cells results in ER stress and triggers UPR. UPR signaling is orchestrated by 3 ER-localized sensors, namely, PERK, IRE1, and ATF6. These adaptive responses together reduce protein folding demand, increase enzymes and chaperones involved in protein folding, and facilitate protein degradation pathway. However, when cells fail to resolve ER stress, UPR mediates ER stress-induced apoptosis.

Candidate Homo sapiens genes, from OCR of the figure and alias matching: ATF6, XBP1, ATF4
Candidate Mus musculus genes, from OCR of the figure and alias matching: Atf6, Xbp1, Atf4
